RHEA:42404: 6-phospho-beta-galactosidase

Enzyme classification: EC 3.2.1.85, 6-phospho-beta-galactosidase
Equation: lactose 6-phosphate + H2O = D-galactose 6-phosphate + beta-D-glucose
Left side:
- lactose 6-phosphate [lactose 6-phosphate(2−)]: CHEBI:79080; formula C12H21O14P, charge -2; SMILES O=P([O-])([O-])OC[C@H]1O[C@@H](O[C@H]2[C@H](O)[C@@H](O)C(O)O[C@@H]2CO)[C@H](O)[C@@H](O)[C@H]1O
- H2O [water]: CHEBI:15377; formula H2O, charge 0; SMILES O
Right side:
- D-galactose 6-phosphate [D-galactopyranose 6-phosphate(2−)]: CHEBI:91004; formula C6H11O9P, charge -2; SMILES O=P([O-])([O-])OC[C@H]1OC(O)[C@H](O)[C@@H](O)[C@H]1O
- beta-D-glucose [β-D-glucose]: CHEBI:15903; formula C6H12O6, charge 0; SMILES OC[C@H]1O[C@@H](O)[C@H](O)[C@@H](O)[C@@H]1O
Reaction SMILES (left to right): O=P([O-])([O-])OC[C@H]1O[C@@H](O[C@H]2[C@H](O)[C@@H](O)C(O)O[C@@H]2CO)[C@H](O)[C@@H](O)[C@H]1O.[H]O[H]>>O=P([O-])([O-])OC[C@H]1OC(O)[C@H](O)[C@@H](O)[C@H]1O.OC[C@H]1O[C@@H](O)[C@H](O)[C@@H](O)[C@@H]1O
Status: approved, chemically balanced.
Gene Ontology function: GO:0033920 6-phospho-beta-galactosidase activity
Cross-references: MetaCyc LACTOSE6P-HYDROXY-RXN; KEGG R03256
Specific form of: a 6-phospho-beta-D-galactoside + H2O = D-galactose 6-phosphate + an alcohol (RHEA:24568)

Literature: PMID:5447434
